Organism: Pseudomonas aeruginosa PAO1
Location: Cytoplasmic
General function: biosynthetic process, O antigen biosynthetic process, Gram-negative-bacterium-type cell outer membrane assembly
Specific function: transferase activity, transferring glycosyl groups, transferase activity, transferring glycosyl groups

Protein: probable glycosyltransferase WbpH (wbpH, PA3149)